# C1y-C5x:*-*:C1x+C5x+O1a-C1x+C5x+O5x
KEGG reaction class RC00897 (atom-type changes at the reaction centre, the different atoms and the matched atoms)

[Substrate-product pairs]
  2-Hydroxycyclohexan-1-one / Cyclohexane-1,2-dione
  dTDP-3,4-dioxo-2,6-dideoxy-D-glucose / dTDP-4-oxo-2,6-dideoxy-D-allose
  dTDP-3,4-dioxo-2,6-dideoxy-D-glucose / dTDP-4-oxo-2,6-dideoxy-D-glucose

[Reactions]
  2-Hydroxycyclohexan-1-one + NAD+ <=> Cyclohexane-1,2-dione + NADH + H+ (R03278)
  dTDP-3,4-dioxo-2,6-dideoxy-D-glucose + NADPH + H+ <=> dTDP-4-oxo-2,6-dideoxy-D-allose + NADP+ (R11051)
  dTDP-3,4-dioxo-2,6-dideoxy-D-glucose + NADPH + H+ <=> dTDP-4-oxo-2,6-dideoxy-D-glucose + NADP+ (R05526)

[Pathways]
  Polyketide sugar unit biosynthesis (rn00523)
  Caprolactam degradation (rn00930)
  Metabolic pathways (rn01100)
  Biosynthesis of secondary metabolites (rn01110)
  Microbial metabolism in diverse environments (rn01120)
  Biosynthesis of nucleotide sugars (rn01250)

[Orthologs]
  NDP-hexose C3-ketoreductase / dTDP-4-oxo-2-deoxy-alpha-D-pentos-2-ene 2,3-reductase [EC:1.1.1.-] (K13315)
  dTDP-3,4-didehydro-2,6-dideoxy-alpha-D-glucose 3-reductase [EC:1.1.1.384] (K13327)
